Reaction: H(+) (MNXM1) [side 1] + ADP (MNXM40333) [side 1] + PC(20:1(11Z)/18:2(9Z,12Z)) (MNXM70023) [side 2] + phosphate (MNXM9) [side 1] = ATP (MNXM3) [side 1] + PC(20:1(11Z)/18:2(9Z,12Z)) (MNXM70023) [side 1] + H2O (WATER) [side 1]
Mass and charge balanced. Transport between compartments.
Compounds:
- H(+) (MNXM1; mnx:PROTON), H, charge 1, SMILES [H+]
- ADP (MNXM40333; chebi:456216), C10H12N5O10P2, charge -3, SMILES NC1=NC=NC2=C1N=CN2[C@@H]1O[C@H](COP(=O)([O-])OP(=O)([O-])[O-])[C@@H](O)[C@H]1O
- PC(20:1(11Z)/18:2(9Z,12Z)) (MNXM70023; chebi:89105), C46H86NO8P, charge 0, SMILES CCCCC/C=C\C/C=C\CCCCCCCC(=O)O[C@H](COC(=O)CCCCCCCCC/C=C\CCCCCCCC)COP(=O)([O-])OCC[N+](C)(C)C
- phosphate (MNXM9; chebi:43474), HO4P, charge -2, SMILES [H]OP(=O)([O-])[O-]
- ATP (MNXM3; chebi:30616), C10H12N5O13P3, charge -4, SMILES NC1=NC=NC2=C1N=CN2[C@@H]1O[C@H](COP(=O)([O-])OP(=O)([O-])OP(=O)([O-])[O-])[C@@H](O)[C@H]1O
- H2O (WATER; mnx:WATER), H2O, charge 0, SMILES [H]O[H]

The same reaction in each source database:
- ModelSEED: H2O [inside] + ATP [inside] + 1-(11Z-eicosenoyl)-2-(9Z,12Z-octadecadienoyl)-sn-glycero-3-phosphocholine [inside] = ADP [inside] + Phosphate [inside] + H+ [inside] + 1-(11Z-eicosenoyl)-2-(9Z,12Z-octadecadienoyl)-sn-glycero-3-phosphocholine [outside]

Names: Mg2+-ATPase; 3.6.3.1-RXN.ce.metaexp.CPD-8372_CPD-8372; ATP phosphohydrolase (phospholipid-flipping); aminophospholipid-transporting ATPase; flippase; phospholipid-translocating ATPase
EC numbers: 3.6.3.1 (Transferred entry: 7.6.2.1)
Source identifiers: ModelSEED rxn18300
MetaNetX MNXR174627
